Protein pupylation in Mycobacterium tuberculosis (strain ATCC 25618 / H37Rv)

Class: Protein modification

Member: Pup--protein ligase, gene pafA (Rv2097c), UniProt P9WNU7, EC 6.3.1.19
  ATP + [prokaryotic ubiquitin-like protein]-L-glutamate + [protein]-L-lysine = ADP + phosphate + N(6)-([prokaryotic ubiquitin-like protein]-gamma-L-glutamyl)-[protein]-L-lysine. PMID:19448618, PMID:20355727
  Function: Catalyzes the covalent attachment of the prokaryotic ubiquitin-like protein modifier Pup to the proteasomal substrate proteins, thereby targeting them for proteasomal degradation. This tagging system is termed pupylation. The ligation reaction involves the side-chain carboxylate of the C-terminal glutamate of Pup and the side-chain amino group of a substrate lysine. PafA is required to confer resistance against the lethal effects of reactive nitrogen intermediates (RNI), antimicrobial molecules produced by activated macrophages and other cell types.
